# Interferon alpha-7 (gene IFNA7, UniProt P01567, HMDBP14015); also called IFN-alpha-7, Interferon alpha-J, Interferon alpha-J1, LeIF J, IFN-alpha-J1

Organism: Homo sapiens
Specific function: Produced by macrophages, IFN-alpha have antiviral activities. Interferon stimulates the production of two enzymes: a protein kinase and an oligoadenylate synthetase.
Domains: Interferon (PF00143)

## Pathways
Autoimmune thyroid disease (map05320); Coronavirus disease - COVID-19 (map05171); Cytokine-cytokine receptor interaction (map04060); Cytosolic DNA-sensing pathway (map04623); Epstein-Barr virus infection (map05169); Hepatitis B (map05161); Hepatitis C (map05160); Herpes simplex virus 1 infection (map05168); Human cytomegalovirus infection (map05163); Human immunodeficiency virus 1 infection (map05170); Human papillomavirus infection (map05165); Influenza A (map05164); JAK-STAT signaling pathway (map04630); Kaposi sarcoma-associated herpesvirus infection (map05167); Lipid and atherosclerosis (map05417); Measles (map05162); Natural killer cell mediated cytotoxicity (map04650); Necroptosis (map04217); NOD-like receptor signaling pathway (map04621); PI3K-Akt signaling pathway (map04151); RIG-I-like receptor signaling pathway (map04622); Toll-like receptor signaling pathway (map04620); Tuberculosis (map05152)

## Associated metabolites
Oligoadenylate

## Gene Ontology
Biological process: cytokine-mediated signaling pathway; T cell activation involved in immune response; positive regulation of peptidyl-serine phosphorylation of STAT protein; natural killer cell activation involved in immune response; adaptive immune response; B cell proliferation; type I interferon-mediated signaling pathway; defense response to virus; response to exogenous dsRNA; response to virus; humoral immune response; blood coagulation; cell-cell signaling; B cell differentiation
Cellular component: extracellular region; extracellular space
Molecular function: cytokine activity; type I interferon receptor binding

## References
PMID 15489334, PMID 15164053, PMID 9425112, PMID 8910771, PMID 4057246, PMID 6181262, PMID 2995168